Pathway figure: Proposed model for Parkin-dependent and-independent mitophagy and mitochondrial spheroid formation in alcohol-induced mitochondrial damage and liver injury
Paper: A Mechanistic Review of Mitophagy and Its Role in Protection against Alcoholic Liver Disease. Jessica A. Williams, et al. Biomolecules. 2015 Dec;5(4):2619-2642. PMC4693250, F2

Caption: A proposed model for Parkin-dependent and-independent mitophagy and mitochondrial spheroid formation in alcohol-induced mitochondrial damage and liver injury. In ethanol-exposed hepatocytes, ethanol is metabolized by hepatic enzymes that lead to an increased NADH/NAD+ ratio and subsequent mitochondrial damage. Ethanol induces Parkin translocation from cytosol to a depolarized mitochondrion, which is likely mediated by stabilization of the mitochondrial protein kinase PINK1 on the depolarized mitochondrion. Parkin then ubiquitinates outer mitochondrial membrane proteins, which further recruits autophagy receptor proteins such as p62 to the damaged mitochondrion and triggers selective mitophagy. Meanwhile, ethanol also activates HIF and FoxO3a transcription factors resulting in increased expression of the two atypical BH-3 domain containing proteins BNIP3 and NIX, which might also serve as selective mitophagy receptors by directly interacting with the autophagy protein LC3 to recruit autophagosomes to damaged mitochondria independent of Parkin. In the absence of the nuclear receptor FXR, ethanol also induces formation of mitochondrial spheroids, which may also serve as an alternative mitochondrial quality control pathway to protect against alcohol-induced liver injury. In general, mitophagy protects against alcohol-induced liver injury and steatosis by removing damaged mitochondria and improving adaptive capacity of mitochondria to stress. Modulating Parkin-dependent and-independent mitophagy may be a promising avenue for preventing and treating ALD.
